N-Formyldemecolcine
KEGG compound C16710

[Properties]
Formula: C22H25NO6
Exact mass: 399.1682
Mol weight: 399.44

[Reactions]
O-Methylandrocymbine <=> N-Formyldemecolcine (R08450)
N-Formyldemecolcine + H2O <=> Demecolcine + Formate (R08451)

[Pathways]
Isoquinoline alkaloid biosynthesis (map00950)
Biosynthesis of alkaloids derived from shikimate pathway (map01063)
Biosynthesis of secondary metabolites (map01110)

[Classification]
Phytochemical compounds > Alkaloids > Alkaloids derived from tyrosine > Isoquinoline alkaloids

[Cross-references]
CAS: 14686-61-4
PubChem: 96023234
NIKKAJI: J67.641A
